Piece #2: The BCL-2 family controls BAK/BAX activation and MOMP
Putting the pieces together: How is the mitochondrial pathway of apoptosis regulated in cancer and chemotherapy?. Rana Elkholi, et al. Cancer Metab. 2014;2:16-16. PMC4304082, F2

Piece #2: The BCL-2 family controls BAK/BAX activation and MOMP. Pro-apoptotic BCL-2 family protein activation is triggered by extra- and intra-cellular signaling. De-repressor BH3-only proteins (green) prevent or disrupt inhibition by anti-apoptotic proteins (red). Direct activator BH3-only proteins (yellow) bind BAK and BAX (blue) to induce their homo-oligomerization and MOMP. Details are provided in the text.

Text mining of the figure suggests these Homo sapiens genes: BAD, BID, BAX
